MNXR116497: hydroxymethylfurfural reductase (NADPH)

Reaction: 5-hydroxymethylfurfural (MNXM10320) + H2O2 (MNXM732620) = O2 (MNXM735438) + 2,5-furandimethanol (MNXM9777)
Mass and charge balanced.
Compounds:
- 5-hydroxymethylfurfural (MNXM10320; chebi:412516), C6H6O3, charge 0, SMILES O=CC1=CC=C(CO)O1
- H2O2 (MNXM732620; chebi:16240), H2O2, charge 0, SMILES [H]OO[H]
- O2 (MNXM735438; chebi:15379), O2, charge 0, SMILES O=O
- 2,5-furandimethanol (MNXM9777; chebi:59984), C6H8O3, charge 0, SMILES OCC1=CC=C(CO)O1
EC numbers: 1.1.3

The same reaction in each source database:
- MetaCyc RXN-10739 (hydroxymethylfurfural reductase (NADPH)): 2,5-bis-hydroxymethylfuran + dioxygen => 5-hydroxymethylfurfural + hydrogen peroxide
- ModelSEED rxn43278 (hydroxymethylfurfural reductase (NADPH)): O2 + 2,5-Di(hydroxymethyl)furan = H2O2 + HMF
